Organism: Homo sapiens
Type: enzyme
EC: 6.1.1.10
Location: Cytoplasm (Probable)
General function: Involved in nucleotide binding
Domains: WHEP-TRS (PF00458), tRNA-synt_1g (PF09334)

## Reactions
reaction R03659 (experimental data)
Adenosine triphosphate + Selenomethionine + tRNA(Met) = Adenosine monophosphate + Pyrophosphate + Selenomethionyl-tRNA(Met) (experimental data; R04773)

## Pathways
Aminoacyl-tRNA biosynthesis (map00970); Cystathionine Beta-Synthase Deficiency (SMP00177); Glycine N-methyltransferase Deficiency (SMP00222); Homocystinuria-megaloblastic anemia due to defect in cobalamin metabolism, cblG complementation type (SMP00570); Hypermethioninemia (SMP00341); Methionine Adenosyltransferase Deficiency (SMP00221); Methionine Metabolism (SMP00033); Methylenetetrahydrofolate Reductase Deficiency (MTHFRD) (SMP00340); S-Adenosylhomocysteine (SAH) Hydrolase Deficiency (SMP00214); Selenocompound metabolism (map00450); Selenocompound metabolism (map00450)

## Associated metabolites
L-Methionine (PMID 17327360, 16702349, 16787318); Selenomethionine; Adenosine monophosphate; Pyrophosphate; Adenosine triphosphate; Phosphate

## Gene Ontology
Biological process: tRNA aminoacylation for protein translation; methionyl-tRNA aminoacylation
Cellular component: mitochondrion; cytosol
Component: intracellular part; cytoplasm; cell part
Function: methionine-trna ligase activity; binding; nucleotide binding; catalytic activity; nucleoside binding; purine nucleoside binding; adenyl nucleotide binding; adenyl ribonucleotide binding; atp binding; ligase activity; ligase activity, forming carbon-oxygen bonds; ligase activity, forming aminoacyl-trna and related compounds; aminoacyl-trna ligase activity
Molecular function: methionine-tRNA ligase activity; tRNA binding; ATP binding
Process: trna aminoacylation for protein translation; metabolic process; trna aminoacylation; trna metabolic process; macromolecule biosynthetic process; translation; ncrna metabolic process; biosynthetic process; methionyl-trna aminoacylation; cellular macromolecule biosynthetic process; rna metabolic process; macromolecule metabolic process; cellular macromolecule metabolic process

## References
PMID 15489334, PMID 19608861, PMID 19413330, PMID 8921912

Protein: Methionine--tRNA ligase, cytoplasmic (gene MARS, UniProt P56192, HMDBP00623, locus 12q13); also called MetRS, Methionine--tRNA ligase, Methionyl-tRNA synthetase